Pathway: dTTP biosynthesis
Organism: Haemophilus influenzae (strain ATCC 51907 / DSM 11121 / KW20 / Rd)

Class: Pyrimidine metabolism

Member: Thymidylate synthase, gene thyA (HI_0905), UniProt P44420, EC 2.1.1.45
  dUMP + (6R)-5,10-methylene-5,6,7,8-tetrahydrofolate = 7,8-dihydrofolate + dTMP [RHEA:12104]
  Location: Cytoplasm
  Function: Catalyzes the reductive methylation of 2'-deoxyuridine-5'-monophosphate (dUMP) to 2'-deoxythymidine-5'-monophosphate (dTMP) while utilizing 5,10-methylenetetrahydrofolate (mTHF) as the methyl donor and reductant in the reaction, yielding dihydrofolate (DHF) as a by-product. This enzymatic reaction provides an intracellular de novo source of dTMP, an essential precursor for DNA biosynthesis.
  Evidence for the pathway: by sequence model
